EC 3.2.1.99: arabinan endo-1,5-alpha-L-arabinanase (BRENDA) (part 2 of 4)
Reaction: endohydrolysis of (1->5)-alpha-arabinofuranosidic linkages in (1->5)-arabinans

Van de Vis, J.W.; Searle-van Leeuwen, M.J.F.; Siliha, H.A.; Kormelink, F.J.M.; Voragen, A.G.J. Purification and characterization of endo-1,4-beta-D-galactanase from Aspergillus niger and Aspergillus aculeatus: use in combination with arabinanases from Aspergills niger in enzymic conversion of potato arabinogalactan (1991), Carbohydr. Polym., 16, 167-187.
Organisms: Aspergillus niger
Substrates and products: 1,5-alpha-L-arabinan + H2O -> alpha-L-arabinopyranosyl-(1-5)-O-alpha-L-arabinopyranose + alpha-L-Ara-(1-5)-O-alpha-L-Ara-(1-5)-O-alpha-L-Ara; arabinogalactan + H2O -> ? (for optimal breakdown of potato arabinogalactan combined action of endo-arabinase and endo-galactanase is required); arabinogalactan + H2O -> ? (potato arabinogalactan)
Names used: endo-ara

Van der Veen, P.; Arst, H.N., Jr.; Flipphi, M.J.A.; Visser, J. Extracellular arabinases in Aspergillus nidulans: the effect of different cre mutations on enzyme levels (1994), Arch. Microbiol., 162, 433-440.
Organisms: Aspergillus nidulans
Protein: wild-type WG096 and cre mutant, carbon catabolite derepressed mutant
Reaction and mechanism: alpha-L-Ara-(1-5)-O-alpha-L-Ara-(1-5)-O-alpha-L-Ara-(1-5)-O-alpha-L-Ara-(1-5)-O-alpha-L-Ara + H2O = alpha-L-Ara-(1-5)-O-alpha-L-Ara-(1-5)-O-alpha-L-Ara + alpha-L-arabinofuranosyl-(1-5)-O-alpha-L-arabinofuranose (regulation, induction and carbon catabolite repression of endo-1,5-alpha-arabinanase)
Substrates and products: 1,5-alpha-L-arabinan + H2O => L-arabinan oligomers
Activators (+): L-arabinose (induction of endo-arabinase, addition of D-glucose prevents this induction); L-arabitol (induction of endo-arabinase, addition of D-glucose prevents this induction)
Localisation: extracellular
Names used: ABNA

McKie, V.A.; Black, G.W.; Millward-Sadler, S.J.; Hazlewood, G.P.; Laurie, J.I.; Gilbert, H.J. Arabinanase A from Pseudomonas fluorescens subsp. cellulosa exhibits both an endo- and an exo-mode of action (1997), Biochem. J., 323, 547-555.
Organisms: Pseudomonas fluorescens
Protein: arabinanase A, exhibits endo- and exo-mode of action; subspecies cellulosa
Substrates and products: 1,5-alpha-L-arabinan + H2O -> alpha-L-Ara-(1-5)-O-alpha-L-Ara-(1-5)-O-alpha-L-Ara + ? (linear arabinan; product: main product); alpha-L-Ara-(1-5)-O-alpha-L-Ara-(1-5)-O-alpha-L-Ara + H2O -> alpha-L-arabinofuranose + alpha-L-arabinofuranosyl-(1-5)-O-alpha-L-arabinofuranose (poor substrate); alpha-L-Ara-(1-5)-O-alpha-L-Ara-(1-5)-O-alpha-L-Ara-(1-5)-O-alpha-L-Ara + H2O -> alpha-L-Ara-(1-5)-O-alpha-L-Ara-(1-5)-O-alpha-L-Ara + alpha-L-arabinofuranose; alpha-L-Ara-(1-5)-O-alpha-L-Ara-(1-5)-O-alpha-L-Ara-(1-5)-O-alpha-L-Ara-(1-5)-O-alpha-L-Ara + H2O -> alpha-L-Ara-(1-5)-O-alpha-L-Ara-(1-5)-O-alpha-L-Ara + alpha-L-arabinofuranosyl-(1-5)-O-alpha-L-arabinofuranose; alpha-L-Ara-(1-5)-O-alpha-L-Ara-(1-5)-O-alpha-L-Ara-(1-5)-O-alpha-L-Ara-(1-5)-O-alpha-L-Ara-(1-5)-O-alpha-L-Ara + H2O -> alpha-L-Ara-(1-5)-O-alpha-L-Ara-(1-5)-O-alpha-L-Ara; alpha-L-Ara-(1-5)-O-alpha-L-Ara-(1-5)-O-alpha-L-Ara-(1-5)-O-alpha-L-Ara-(1-5)-O-alpha-L-Ara-(1-5)-O-alpha-L-Ara-(1-5)-O-alpha-L-Ara + H2O -> alpha-L-Ara-(1-5)-O-alpha-L-Ara-(1-5)-O-alpha-L-Ara + alpha-L-Ara-(1-5)-O-alpha-L-Ara-(1-5)-O-alpha-L-Ara-(1-5)-O-alpha-L-Ara; alpha-L-Ara-(1-5)-O-alpha-L-Ara-(1-5)-O-alpha-L-Ara-(1-5)-O-alpha-L-Ara-(1-5)-O-alpha-L-Ara-(1-5)-O-alpha-L-Ara-(1-5)-O-alpha-L-Ara-(1-5)-O-alpha-L-Ara + H2O -> alpha-L-Ara-(1-5)-O-alpha-L-Ara-(1-5)-O-alpha-L-Ara + alpha-L-Ara-(1-5)-O-alpha-L-Ara-(1-5)-O-alpha-L-Ara-(1-5)-O-alpha-L-Ara-(1-5)-O-alpha-L-Ara; carboxymethylarabinan + H2O -> ?; L-arabinan + H2O -> L-arabino-oligosaccharides (linear arabinan; product: main product: L-arabinotriose); L-arabinan + H2O -> L-arabino-oligosaccharides (branched sugar beet arabinan containing alpha-1,3-arabinose side chains: not a substrate; product: main product: L-arabinotriose); L-arabino-oligosaccharide + H2O -> L-arabino-oligosaccharide (product: main product: L-arabinotriose); inactive on cellulose, avicel, amorphous cellulose, carboxymethylcellulose, xylan, galactan, mannan, 4-nitrophenyl alpha-L-arabinofuranoside, 4-nitrophenyl alpha-L-arabinopyranoside, 4-nitrophenyl beta-xyloside and 2,4-dinitrophenyl beta-xylobioside
Localisation: extracellular
Molecular weight: 34000 Da (SDS-PAGE); 39440 Da (calculated from nucleotide sequence)
Cloning: expressed in Escherichia coli; hyperexpression in Escherichia coli
Purification: recombinant arabinanase
Names used: arabinanase A (exhibits endo- and exo-mode of action); arbA (exhibits endo- and exo-mode of action)

Scott, M.; Pickersgill, R.W.; Hazlewood, G.P.; Gilbert, H.J.; Harris, G.W. Crystallization and preliminary X-ray analysis of arabinanase A from Pseudomonas fluorescens subspecies cellulosa (1999), Acta Crystallogr. Sect. D, 55, 544-546.
Organisms: Pseudomonas fluorescens
Protein: arabinanase A, exhibits endo- and exo-mode of action; subspecies cellulosa
Substrates and products: 1,5-alpha-L-arabinan + H2O -> alpha-L-Ara-(1-5)-O-alpha-L-Ara-(1-5)-O-alpha-L-Ara + ? (linear arabinan; product: main product); L-arabinan + H2O -> L-arabino-oligosaccharides (product: main product: L-arabinotriose)
Molecular weight: 34000 Da
Crystal structure: preliminary x-ray analysis; resolution limit of 3.5 A
Names used: 1,5-alpha-arabinanase A (exhibits endo- and exo-mode of action); arabinanase A (exhibits endo- and exo-mode of action); arbA (exhibits endo- and exo-mode of action)

Sakamoto, T.; Yamada, M.; Kawasaki, H.; Sakai, T. Molecular cloning and nucleotide sequence of an endo-1,5-alpha-L-arabinase gene from Bacillus subtilis (1997), Eur. J. Biochem., 245, 708-714.
Organisms: Bacillus subtilis
Protein: IFO 3134
Reaction and mechanism: alpha-L-Ara-(1-5)-O-alpha-L-Ara-(1-5)-O-alpha-L-Ara-(1-5)-O-alpha-L-Ara-(1-5)-O-alpha-L-Ara + H2O = alpha-L-Ara-(1-5)-O-alpha-L-Ara-(1-5)-O-alpha-L-Ara + alpha-L-arabinofuranosyl-(1-5)-O-alpha-L-arabinofuranose (regulation, induction and carbon catabolite repression of endo-1,5-alpha-arabinanase)
Substrates and products: 1,5-alpha-L-arabinan + H2O -> alpha-L-arabinopyranosyl-(1-5)-O-alpha-L-arabinopyranose + L-arabinose (IFO 3134, linear 1,5-alpha-L-arabinan); L-arabinan + H2O -> L-arabino-oligosaccharides (sugar beet pulp); L-arabinan + H2O -> L-arabino-oligosaccharides (random hydrolysis of L-arabinan); protopectin + H2O -> pectin (IFO 3134, protopectin of sugar-beet and apple pulp; product: IFO 3134, soluble pectin)
Metals and ions: (NH4)2HPO4 (IFO 3134, stimulation of enzyme production and activity); (NH4)H2PO4 (IFO 3134, stimulation of enzyme production and activity); K2HPO4 (IFO 3134, stimulation of enzyme production and activity); KH2PO4 (IFO 3134, stimulation of enzyme production and activity); IFO 3134, stimulation of enzyme production by several phosphates, but not by chloride, acetate or sulfate; Na2HPO4 (IFO 3134, stimulation of enzyme production and activity); NaH2PO4 (IFO 3134, stimulation of enzyme production and activity)
Inhibitors (-): CH3COO- NH4+ (IFO 3134, complete inhibition of enzyme production); CH3COONa (IFO 3134, inhibition of enzyme production); IFO 3134, inhibition of enzyme production
Molecular weight: 30000 Da (IFO 3134, SDS-PAGE); 35710 Da (IFO 3134, calculated from nucleotide sequence)
pH optimum: 6 (IFO 3134)
Temperature optimum: 60 °C (IFO 3134)
Stability: IFO 3134, enzyme stable against protease secreted by the microorganism even during 2 days cultivation
Cloning: IFO 3134
Application: analysis (useful in structural analysis of primary cell wall polysaccharides); nutrition (useful for pectin extraction from citrus peel from fruit-juice industries and sugar-beet pulp from sugar factories); synthesis (applied to the refinement of cotton fiber, enzyme is able to release the cotton fiber coating, yielding product of high quality but with lower amounts of wastes)
Names used: protopectinase C (IFO 3134)

Sakai, T.; Sakamoto, T. Purification and some properties of a protopectin-solubilizing enzyme that has potent activity on sugar beet protopectin (1990), Agric. Biol. Chem., 54, 879-889.
Organisms: Bacillus subtilis
Protein: IFO 3134; IFO 3022
Substrates and products: 1,5-alpha-L-arabinan + H2O -> alpha-L-arabinopyranosyl-(1-5)-O-alpha-L-arabinopyranose + L-arabinose; cell wall polysaccharide + H2O -> L-arabinan; L-arabinan + H2O -> L-arabino-oligosaccharides (sugar beet pulp); IFO 3134, inactive on polygalacturonic acid and soluble pectin; protopectin + H2O -> pectin (IFO 3134, protopectin of sugar beet pulp and various citrus fruit peels, but much less on that from lemon peel; product: IFO 3134, highly polymerized pectin)
Metals and ions: BaCl2 (IFO 3134, slight activation); CaCl2 (IFO 3134, slight activation); CoCl2 (IFO 3134, very slight activation); Hg2Cl2 (IFO 3134, slight activation); MgCl2 (IFO 3134, activation)
Inhibitors (-): 2-mercaptoethanol (IFO 3134, slight inhibition); AgNO3 (IFO 3134); CdCl2 (IFO 3134); Fe2(SO4)3 (IFO 3134); Hg2+ (IFO 3134, completely); HgCl2 (IFO 3134, completely); Mn2+ (IFO 3134, completely); MnCl2 (IFO 3134, completely); NaN3 (IFO 3134, slight inhibition); NaNO2 (IFO 3134, strong inhibition); o-phenanthroline (IFO 3134, slight inhibition); p-chloromercuribenzoate (IFO 3134, slight inhibition); PbCl2 (IFO 3134); Sn2+ (IFO 3134, strong inhibition); SnCl2 (IFO 3134, strong inhibition)
Specific activity: 5.8 µmol/min/mg (IFO 3134)
Subunits: monomer (IFO 3134, 1 * 30000, SDS-PAGE)
Molecular weight: 27000 Da (3134, gel filtration on Toyopearl HW-55S); 30000 Da (IFO 3134, SDS-PAGE)
pH optimum: 6 (IFO 3134, at 37°C); 8 (IFO 3134, at 60°C)
pH range: 4-10 (IFO 3134)
Temperature optimum: 60 °C (IFO 3134)
Temperature range: 20-80 °C (IFO 3134, activity between)
pH stability: 5-9 (IFO 3134, stable between at 50°C: 30 min)
Thermal stability: 60 °C (IFO 3134, up to, retains more than 80% of activity after 10 min)
Stability: IFO 3134, EDTA stabilizes during purification
Purification: IFO 3134
Application: analysis (useful for studies on structure of protopectin); nutrition (useful for pectin production from sugar beet pulp)
Names used: PPase-C (IFO 3134); protopectinase C (IFO 3134); protopectinase-C (IFO 3134)

Flipphi, M.J.A.; Panneman, H.; van der Veen, P.; Visser, J.; de Graaff, L.H. Molecular cloning, expression and structure of the endo-1,5-alpha-L-arabinase gene of Aspergillus niger (1993), Appl. Microbiol. Biotechnol., 40, 318-326.
Organisms: Aspergillus nidulans, Aspergillus niger
Protein: wild-type WG096 [Aspergillus nidulans]; wild-type N400 and mutant N572, lacks xylulose kinase activity [Aspergillus niger]
Reaction and mechanism: alpha-L-Ara-(1-5)-O-alpha-L-Ara-(1-5)-O-alpha-L-Ara-(1-5)-O-alpha-L-Ara-(1-5)-O-alpha-L-Ara + H2O = alpha-L-Ara-(1-5)-O-alpha-L-Ara-(1-5)-O-alpha-L-Ara + alpha-L-arabinofuranosyl-(1-5)-O-alpha-L-arabinofuranose (regulation, induction and carbon catabolite repression of endo-1,5-alpha-arabinanase) [Aspergillus nidulans, Aspergillus niger]
Substrates and products: 1,5-alpha-L-arabinan + H2O -> alpha-L-arabinopyranosyl-(1-5)-O-alpha-L-arabinopyranose + alpha-L-Ara-(1-5)-O-alpha-L-Ara-(1-5)-O-alpha-L-Ara (best substrate, endo mechanism) [Aspergillus niger]; L-arabinan + H2O -> L-arabino-oligosaccharides (sugar beet pulp) [Aspergillus nidulans]; L-arabinan + H2O -> L-arabino-oligosaccharides (sugar beet pulp; product: end-product: L-arabinose disaccharide + L-arabinose trisaccharide, upon exhaustive degradation of substrate some monomers, L-arabinose, are produced) [Aspergillus niger]; L-arabinan + H2O -> L-arabino-oligosaccharides (random hydrolysis of L-arabinan; product: end-product: L-arabinose disaccharide + L-arabinose trisaccharide, upon exhaustive degradation of substrate some monomers, L-arabinose, are produced) [Aspergillus niger]
Activators (+): L-arabitol (induction of endo-arabinase, addition of D-glucose prevents this induction) [Aspergillus nidulans, Aspergillus niger]
Localisation: extracellular [Aspergillus nidulans, Aspergillus niger]
Source tissue: culture medium [Aspergillus nidulans, Aspergillus niger]
Post-translational modification: glycoprotein (O-linked glycosylation: approximately 10000 Da) [Aspergillus niger]
Molecular weight: 32500 Da (calculated from nucleotide sequence) [Aspergillus niger]; 43000 Da (SDS-PAGE) [Aspergillus niger]
Cloning: cDNA clone, overexpression in Aspergillus niger and Aspergillus nidulans [Aspergillus niger]
Purification: wild-type N400 [Aspergillus niger]
Names used: ABN [Aspergillus niger]; ABN A [Aspergillus niger]; endo-1,5-alpha-L-arabinase A [Aspergillus niger]

Van der Veen, P.; Flipphi, M.J.A.; Voragen, A.G.J.; Visser, J. Induction of extracellular arabinases on monomeric substrates in Aspergillus niger (1993), Arch. Microbiol., 159, 66-71.
Organisms: Aspergillus niger
Protein: wild-type N402 and mutant N572, xylulose kinase negative mutant
Reaction and mechanism: alpha-L-Ara-(1-5)-O-alpha-L-Ara-(1-5)-O-alpha-L-Ara-(1-5)-O-alpha-L-Ara-(1-5)-O-alpha-L-Ara + H2O = alpha-L-Ara-(1-5)-O-alpha-L-Ara-(1-5)-O-alpha-L-Ara + alpha-L-arabinofuranosyl-(1-5)-O-alpha-L-arabinofuranose (regulation, induction and carbon catabolite repression of endo-1,5-alpha-arabinanase)
Activators (+): L-arabitol (induction of endo-arabinase, addition of D-glucose prevents this induction)
Localisation: extracellular
Source tissue: culture medium

Van der Veen, P.; Flipphi, M.J.A.; Voragen, A.G.J.; Visser, J. Induction, purification and characterisation of arabinases produced by Aspergillus niger (1991), Arch. Microbiol., 157, 23-28.
Organisms: Aspergillus niger, Aspergillus niger N400 / DSM 2466 / ATCC 9029 / CBS 120.49, Aspergillus niger N400(CBS 120-49)
Protein: N400 [Aspergillus niger, Aspergillus niger N400 / DSM 2466 / ATCC 9029 / CBS 120.49]
Reaction and mechanism: alpha-L-Ara-(1-5)-O-alpha-L-Ara-(1-5)-O-alpha-L-Ara-(1-5)-O-alpha-L-Ara-(1-5)-O-alpha-L-Ara + H2O = alpha-L-Ara-(1-5)-O-alpha-L-Ara-(1-5)-O-alpha-L-Ara + alpha-L-arabinofuranosyl-(1-5)-O-alpha-L-arabinofuranose (regulation, induction and carbon catabolite repression of endo-1,5-alpha-arabinanase) [Aspergillus niger]
Substrates and products: L-arabinan + H2O -> L-arabino-oligosaccharides (sugar beet pulp) [Aspergillus niger, Aspergillus niger N400 / DSM 2466 / ATCC 9029 / CBS 120.49, Aspergillus niger N400(CBS 120-49)]
Activators (+): sugar beet pulp (induction of endo-arabinase and activation) [Aspergillus niger]
KM: kinetic data [Aspergillus niger]
Localisation: extracellular [Aspergillus niger]
Source tissue: culture medium [Aspergillus niger]
Molecular weight: 43000 Da (SDS-PAGE) [Aspergillus niger]
pH optimum: 4.6 (maximum, pH optimum is quite broad) [Aspergillus niger]
Temperature optimum: 51 °C [Aspergillus niger]
Purification: wild-type N400 [Aspergillus niger]

Ramon, D.; van der Veen, P.; Visser, J. Arabinan degrading enzymes from Aspergillus nidulans: induction and purification (1993), FEMS Microbiol. Lett., 113, 15-22.
Organisms: Aspergillus nidulans, Aspergillus niger
Protein: wild-type WG096 [Aspergillus nidulans]
Reaction and mechanism: alpha-L-Ara-(1-5)-O-alpha-L-Ara-(1-5)-O-alpha-L-Ara-(1-5)-O-alpha-L-Ara-(1-5)-O-alpha-L-Ara + H2O = alpha-L-Ara-(1-5)-O-alpha-L-Ara-(1-5)-O-alpha-L-Ara + alpha-L-arabinofuranosyl-(1-5)-O-alpha-L-arabinofuranose (regulation, induction and carbon catabolite repression of endo-1,5-alpha-arabinanase) [Aspergillus nidulans, Aspergillus niger]
Substrates and products: 1,5-alpha-L-arabinan + H2O -> alpha-L-arabinopyranosyl-(1-5)-O-alpha-L-arabinopyranose + alpha-L-Ara-(1-5)-O-alpha-L-Ara-(1-5)-O-alpha-L-Ara [Aspergillus niger]; 1,5-alpha-L-arabinan + H2O -> L-arabinan oligomers [Aspergillus nidulans]; arabinogalactan + H2O -> ? [Aspergillus niger]; arabinogalactan + H2O -> ? (very poor substrate) [Aspergillus nidulans]; L-arabinan + H2O -> L-arabino-oligosaccharides (apple and sugar beet pulp) [Aspergillus nidulans]; L-arabinan + H2O -> L-arabino-oligosaccharides (sugar beet pulp) [Aspergillus nidulans, Aspergillus niger]; inactive on p-nitrophenyl-alpha-L-arabinofuranoside [Aspergillus nidulans]
Activators (+): apple pulp (induction of endo-arabinase and activation) [Aspergillus nidulans]; L-arabitol (induction of endo-arabinase, addition of D-glucose prevents this induction) [Aspergillus nidulans, Aspergillus niger]; sugar beet pulp (induction of endo-arabinase and activation) [Aspergillus nidulans, Aspergillus niger]
KM: kinetic data [Aspergillus nidulans, Aspergillus niger]; 0.052 mM for 1,5-alpha-L-arabinan (CM-linear 1,5-alpha-L-arabinan) [Aspergillus niger]; 0.336 mM for 1,5-alpha-L-arabinan (CM-linear 1,5-alpha-L-arabinan) [Aspergillus nidulans]
Localisation: extracellular [Aspergillus nidulans, Aspergillus niger]
Source tissue: culture medium [Aspergillus nidulans, Aspergillus niger]
Molecular weight: 40000 Da (SDS-PAGE) [Aspergillus nidulans]; 43000 Da (SDS-PAGE) [Aspergillus niger]
pH optimum: 4.6 [Aspergillus niger]; 5.5 [Aspergillus nidulans]
Temperature optimum: 51 °C [Aspergillus niger]; 68 °C [Aspergillus nidulans]

Takao, M.; Akiyama, K.; Sakai, T. Purification and characterization of thermostable endo-1,5-alpha-L-arabinase from a strain of Bacillus thermodenitrificans (2002), Appl. Environ. Microbiol., 68, 1639-1646.
Organisms: Geobacillus thermodenitrificans, Geobacillus thermodenitrificans TS-3
Substrates and products: 1,5-alpha-L-arabinan + H2O -> alpha-L-arabinopyranosyl-(1-5)-O-alpha-L-arabinopyranose + alpha-L-Ara-(1-5)-O-alpha-L-Ara-(1-5)-O-alpha-L-Ara (i.e. debranched arabinan) [Geobacillus thermodenitrificans, Geobacillus thermodenitrificans TS-3]; arabinan + H2O -> ? [Geobacillus thermodenitrificans, Geobacillus thermodenitrificans TS-3]; no substrates: carboxymethyl cellulose, xylan, polygalacturonate, pectin, galactan, 4-nitrophenyl-alpha-L-arabinofuranoside, 4-nitrophenyl-beta-D-galactopyranoside, 4-nitrophenyl-alpha-D-galactopyranoside,4-nitrophenyl-alpha-D-xylopyranoside and 4-nitrophenyl-beta-D-cellobioside [Geobacillus thermodenitrificans, Geobacillus thermodenitrificans TS-3]
Inhibitors (-): Ag2+ (complete inhibition at 1 mM) [Geobacillus thermodenitrificans]; Hg2+ (complete inhibition at 1 mM) [Geobacillus thermodenitrificans]; no inhibition by Ba2+, Mn2+ and Mg2+ [Geobacillus thermodenitrificans]
Specific activity: 445 µmol/min/mg [Geobacillus thermodenitrificans]
Molecular weight: 35000 Da (SDS-PAGE) [Geobacillus thermodenitrificans]
pH optimum: 6 [Geobacillus thermodenitrificans]
Temperature optimum: 70 °C [Geobacillus thermodenitrificans]
pI: 4.5 (isoelectric focusing, pH gradient 3-10) [Geobacillus thermodenitrificans]
pH stability: 6-11 (quite stable at 37°C for 16 h) [Geobacillus thermodenitrificans]
Thermal stability: 75 °C (half-life: 4 h) [Geobacillus thermodenitrificans]
Purification: 7400fold [Geobacillus thermodenitrificans]
Names used: ABN [Geobacillus thermodenitrificans]

Takao, M.; Yamaguchi, A.; Yoshikawa, K.; Terashita, T.; Sakai, T. Molecular cloning of the gene encoding thermostable endo-1,5-alpha-L-arabinase of Bacillus thermodenitrificans TS-3 and its expression in Bacillus subtilis (2002), Biosci. Biotechnol. Biochem., 66, 430-433.
Organisms: Geobacillus thermodenitrificans
Substrates and products: 1,5-alpha-L-arabinan + H2O -> alpha-L-arabinopyranosyl-(1-5)-O-alpha-L-arabinopyranose + alpha-L-Ara-(1-5)-O-alpha-L-Ara-(1-5)-O-alpha-L-Ara
Specific activity: 420 µmol/min/mg
Molecular weight: 35000 Da (SDS-PAGE); 35280 Da (calculated from amino acid sequence)
Temperature optimum: 70 °C
pI: 4.9 (calculated from amino acid sequence)
Thermal stability: 70 °C (stable for 30 min)
Cloning: expressed in Bacillus subtilis
Names used: ABN-TS

Raposo, M.P.; Inacio, J.M.; Mota, L.J.; de Sa-Nogueira, I. Transcriptional regulation of genes encoding arabinan-degrading enzymes in Bacillus subtilis (2004), J. Bacteriol., 186, 1287-1296.
Organisms: Bacillus subtilis
Substrates and products: 1,5-alpha-L-arabinan + H2O -> alpha-L-arabinopyranosyl-(1-5)-O-alpha-L-arabinopyranose + alpha-L-Ara-(1-5)-O-alpha-L-Ara-(1-5)-O-alpha-L-Ara (i.e. debranched arabinan)

Yamaguchi, A.; Tada, T.; Nakaniwa, T.; Kitatani, T.; Makoto, T.; Sakai, T.; Nishimura, K. Crystallization and preliminary x-ray diffraction analysis of a thermostable endo-1,5-alpha-L-arabinanase from Bacillus thermodenitrificans TS-3 (2004), Acta Crystallogr. Sect. D, 60, 1149-1151.
Organisms: Geobacillus thermodenitrificans, Geobacillus thermodenitrificans TS-3
Substrates and products: 1,5-arabinan + H2O -> L-arabinose + ? [Geobacillus thermodenitrificans, Geobacillus thermodenitrificans TS-3]
Molecular weight: 35000 Da (SDS-PAGE) [Geobacillus thermodenitrificans]
pH optimum: 6 [Geobacillus thermodenitrificans]
Temperature optimum: 70 °C [Geobacillus thermodenitrificans]
Thermal stability: 75 °C (4 h half-life) [Geobacillus thermodenitrificans]
Crystal structure: hanging drop vapour-diffusion [Geobacillus thermodenitrificans]
Cloning: expressed in Bacillus subtilis strain MI112 [Geobacillus thermodenitrificans]
Purification: hydrophobic chromatography, anion-exchange chromatography, gel filtration chromatography [Geobacillus thermodenitrificans]
Application: nutrition (production of L-arabinose from plant arabinan at high temperatures) [Geobacillus thermodenitrificans]
Names used: ABN [Geobacillus thermodenitrificans]; endo-1,5-alpha-L-arabinanase [Geobacillus thermodenitrificans]

Leal, T.L.; de Sa-Nogueira I. Purification, characterization and functional analysis of an endo-arabinanase (AbnA) from Bacillus subtilis (2004), FEMS Microbiol. Lett., 241, 41-48.
Organisms: Bacillus subtilis
Substrates and products: linear 1,5-alpha-L-arabinan + H2O -> L-arabinose + ?; sugar beet arabinan + H2O -> L-arabinose + ?
KM: 5.92 mM for linear 1,5-alpha-L-arabinan
Specific activity: no detectable activity against larch wood arabinoxylan, wheat arabinoxylan or p-nitrophenyl-alpha-L-arabinofuranoside; 116 µmol/min/mg (sugar beet arabinan, at 37°C, pH 6.6); 366 µmol/min/mg (linear 1,5-alpha-L-arabinan, at 37°C, pH 6.6)
Localisation: periplasm
Molecular weight: 31000 Da (SDS-PAGE)
pH optimum: 6 (at 37°C)
Temperature optimum: 60 °C (at pH 6.6)
Purification: Ni-NTA agarose affinity chromatography
Names used: ABN; ABNA; endo-1,5-alpha-L-arabinanase

Yamaguchi, A.; Tada, T.; Wada, K.; Nakaniwa, T.; Kitatani, T.; Sogabe, Y.; Takao, M.; Sakai, T.; Nishimura, K. Structural basis for thermostability of endo-1,5-alpha-L-arabinanase from Bacillus thermodenitrificans TS-3 (2005), J. Biochem., 137, 587-592.
Organisms: Geobacillus thermodenitrificans, Geobacillus thermodenitrificans TS-3
Variants: DELTAV2-W17 (deletion of the N-terminal amino acids causes thermal instability) [Geobacillus thermodenitrificans]
Subunits: x * 33000, mutant enzyme DELTAV2-W17, SDS-PAGE [Geobacillus thermodenitrificans]
Molecular weight: 33000 Da (x * 33000, mutant enzyme DELTAV2-W17, SDS-PAGE) [Geobacillus thermodenitrificans]
pH optimum: 6 (mutant enzyme DELTAV2-W17) [Geobacillus thermodenitrificans]
Temperature optimum: 70 °C (mutant enzyme DELTAV2-W17) [Geobacillus thermodenitrificans]
Thermal stability: 60 °C (mutant enzyme DELTAV2-W17 loses 65% of its activity after 4 h, half-life: 2.5 h) [Geobacillus thermodenitrificans]; 65 °C (mutant enzyme DELTAV2-W17, 70% loss of activity after 5 min) [Geobacillus thermodenitrificans]; 70 °C (wild-type enzyme retains more than 80% of its activity after 4 h, complete loss of activity of mutant enzyme DELTAV2-W17 after 5 min) [Geobacillus thermodenitrificans]; 75 °C (half-life of wild-type enzyme: 4 h) [Geobacillus thermodenitrificans]
Crystal structure: hanging-drop vapor-diffusion method using 1.0 mM sodium citrate as a precipitant at pH 6.0. Structure determined at 1.9 A to an R-factor of 18.3% and an R-free-factor of 22.5%. The enzyme molecule has a five-bladed beta-propeller fold. Crystals belong to orthorhombic space group P2(1)2(1)2(1) with unit cell parameters of a = 40.3, b = 77.8 and c = 89.7 A [Geobacillus thermodenitrificans]
Names used: endo-1,5-alpha-L-arabinanase [Geobacillus thermodenitrificans]

Fettke, J.; Chia, T.; Eckermann, N.; Smith, A.; Steup, M. A transglucosidase necessary for starch degradation and maltose metabolism in leaves at night acts on cytosolic heteroglycans (SHG) (2006), Plant J., 46, 668-684.
Organisms: Arabidopsis thaliana
Names used: endo-alpha-arabinanase

de Sanctis, D.; Bento, I.; Inacio, J.M.; Custodio, S.; de Sa-Nogueira, I.; Carrondo, M.A. Overproduction, crystallization and preliminary X-ray characterization of Abn2, an endo-1,5-alpha-arabinanase from Bacillus subtilis (2008), Acta Crystallogr. Sect. F, 64, 636-638.
Organisms: Bacillus subtilis
Protein: abn2 (P42293)
Crystal structure: native and seleno-methionine-labelled derivative, by sitting-drop vapour-diffusion method, to 1.9 and 2.7 A resolution, respectively. Native protein crystals appear in two different space groups, P1, with unit-cell parameters a=51.9, b=57.6, c=86.2 A, alpha=82.3, beta=87.9, gamma=63.6, and P212121, with unit-cell parameters a=57.9, b=163.3, c=202.0 A. The selenol-methionine-labelled derivative of Abn2 only crystallizes in one crystal form, which is similar to the form of space group P212121 of the wild-type protein, with unit-cell parameters a=57.84, b=163.22, c=201.85 A, which can accommodate four molecules (each containing 13 selenomethionine residues) in the asymmetric unit
Cloning: wild-type ligated into vector pET30a(+) and overexpressed in Escherichia coli BL21 (DE3) pLysS harbouring pZI39. Selenol-methionine-labelled protein overexpressed in an auxotrophic Escherichia coli strain B834 (DE3) harbouring pZI39
Purification: wild-type and selenol-methionine-labelled protein purified on nickel column, more than 95% pure
Names used: Abn2; endo-1,5-alpha-arabinanase

Zheng, Y.; Mort, A. Isolation and structural characterization of a novel oligosaccharide from the rhamnogalacturonan of Gossypium hirsutum L (2008), Carbohydr. Res., 343, 1041-1049.
Organisms: Gossypium hirsutum
Substrates and products: alkali extract of cell walls of Gossypium hirsutum is sequentially digested by endo-polygalacturonase, arabinofuranosidase, endo-arabinase, and rhamnogalacturonan hydrolase AN9314.2
Names used: endo-arabinase

Inacio, J.M.; de Sa-Nogueira, I. Characterization of abn2 (yxiA), encoding a Bacillus subtilis GH43 arabinanase, Abn2, and its role in arabino-polysaccharide degradation (2008), J. Bacteriol., 190, 4272-4280.
Organisms: Bacillus subtilis, Bacillus subtilis 168T+
Protein: abn2 (P42293) [Bacillus subtilis, Bacillus subtilis 168T+]
Substrates and products: 1,5-alpha-L-arabinan + H2O -> ? (Abn2, together with previously characterized AbnA, is responsible for the majority of the extracellular arabinan activity in Bacillus subtilis. Abn2 is monocistronic, and its expression is driven from two different promoters) [Bacillus subtilis, Bacillus subtilis 168T+]; apple pectin + H2O -> ? [Bacillus subtilis, Bacillus subtilis 168T+]; shows no activity toward larchwood arabinogalactan, wheat arabinoxylan, and p-nitrophenyl-alpha-L-arabinofuranoside [Bacillus subtilis, Bacillus subtilis 168T+]; red debranched arabinan + H2O -> ? [Bacillus subtilis, Bacillus subtilis 168T+]; sugar beet arabinan + H2O -> ? [Bacillus subtilis, Bacillus subtilis 168T+]
Activators (+): expression of abn2 is stimulated by arabinan and pectin, arabinose is not the natural inducer. EDTA does not affect the activity [Bacillus subtilis]
Inhibitors (-): expression of abn2 is repressed by glucose. Glucose causes a 17- and 44fold repression of the abn2'-lacZ fusion expression during the exponential growth phase and the early postexponential phase, respectively [Bacillus subtilis]
Variants: mutant strains IQB413 (DELTAabnA), IQB485 (DELTAabn2), and IQB486 (DELTAabnA DELTAabn2). Almost complete loss of activity in the DELTAabn2 DELTAabnA double mutant [Bacillus subtilis]
Molecular weight: 52380 Da (sequence analysis) [Bacillus subtilis]
pH optimum: 7 [Bacillus subtilis]
Temperature optimum: 50 °C [Bacillus subtilis]
pI: 7.37 [Bacillus subtilis]
Thermal stability: 50 °C (remains fully active after 30 min of preincubation at 50°C. After preincubation at 60°C, the residual activity is only 15%) [Bacillus subtilis]
Storage: -80°C, 20 mM Na-phosphate buffer, pH 7.4, 50 mM NaCl, 10% glycerol [Bacillus subtilis]
Cloning: Abn2 overexpressed in Escherichia coli BL21(DE3) pLysS harboring pZI39 [Bacillus subtilis]
Purification: by gel filtration, more than 95% pure [Bacillus subtilis]
Names used: Abn2 [Bacillus subtilis]; endo-alpha-1,5-L-arabinanase [Bacillus subtilis]; GH43 arabinanase [Bacillus subtilis]

Squina, F.M.; Prade, R.A.; Wang, H.; Murakami, M.T. Expression, purification, crystallization and preliminary crystallographic analysis of an endo-1,5-alpha-L-arabinanase from hyperthermophilic Thermotoga petrophila (2009), Acta Crystallogr. Sect. F, 65, 902-905.
Organisms: Thermotoga petrophila
Natural substrates and products: the enzyme shows the ability to catalyze the hydrolysis of alpha-1,5-arabinofuranosidic bonds in arabinose-containing polysaccharides
Crystal structure: purified recombinant His-tagged enzyme, 0.0005 ml of protein solution containing 30 mg/ml in 25 mM Tris-HCl buffer, pH 7, 5, is mixed with 0.0005 ml of reservoir solution containing 0.1 M MES buffer, pH 6.5, 0.8 M ammonium sulfate, 0.1 M EDTA, 0.1 M L-proline and 5% v/v dioxane, X-ray diffraction structure determination and analysis at 2.86 A resolution
Cloning: overexpression of His-tagged enzyme in Escherichia coli
Purification: recombinant His-tagged enzyme from Escherichia coli
Application: industry (endo-1,5-alpha-L-arabinanases belonging to glycoside hydrolase family 43 are of great industrial interest for use in food technology, organic synthesis and biofuel production owing to their ability to catalyze the hydrolysis of alpha-1,5-arabinofuranosidic bonds in arabinose-containing polysaccharides)
Names used: endo-1,5-alpha-L-arabinanase; the enzyme belongs to the glycoside hydrolase family 43, GH43

Alhassid, A.; Ben-David, A.; Tabachnikov, O.; Libster, D.; Naveh, E.; Zolotnitsky, G.; Shoham, Y.; Shoham, G. Crystal structure of an inverting GH 43 1,5-alpha-L-arabinanase from Geobacillus stearothermophilus complexed with its substrate (2009), Biochem. J., 422, 73-82.
Organisms: Geobacillus stearothermophilus, Geobacillus stearothermophilus T-6
Protein: abnB (B3EYM8) (gene abnB) [Geobacillus stearothermophilus, Geobacillus stearothermophilus T-6]
Reaction and mechanism: alpha-L-Ara-(1-5)-O-alpha-L-Ara-(1-5)-O-alpha-L-Ara-(1-5)-O-alpha-L-Ara-(1-5)-O-alpha-L-Ara + H2O = alpha-L-Ara-(1-5)-O-alpha-L-Ara-(1-5)-O-alpha-L-Ara + alpha-L-arabinofuranosyl-(1-5)-O-alpha-L-arabinofuranose (three catalytic carboxylates: Asp27, the general base, Glu201, the general acid, and Asp147, the pKa modulator, substrate binding structure and catalytic mechanism, overview) [Geobacillus stearothermophilus]
Substrates and products: linear arabinan + H2O -> ? [Geobacillus stearothermophilus, Geobacillus stearothermophilus T-6]
Variants: D147A (site-directed mutagenesis, structure comparison with the wild-type enzyme) [Geobacillus stearothermophilus]; E201A (site-directed mutagenesis, structure comparison with the wild-type enzyme) [Geobacillus stearothermophilus]
pH optimum: 7 (assay at) [Geobacillus stearothermophilus]
Temperature optimum: 40 °C (assay at) [Geobacillus stearothermophilus]
Crystal structure: purified recombinant wild-type enzyme, and mutant enzyme E201A in complex with arabinotriose, hanging drop vapour diffusion, 0.0025-0.003 ml of protein solution with 6.5-13 mg/ml protein is mixed with an equal volume of precipitant solution containing 1.7 M lithium sulfate, 0.1 M Tris buffer, pH 7.5, and 15% v/v glycerol for the wild-type enzyme, and 1.9 M lithium sulfate, 0.1 M Tris buffer, pH 8.5, and 4% w/v PEG 400 for the mutant enzyme, X-ray diffraction structure determination and analysis, molecular replacement [Geobacillus stearothermophilus]
Cloning: gene abnB, expression of wild-type and mutant enzymes [Geobacillus stearothermophilus]
Purification: recombinant wild-type and mutant enzymes [Geobacillus stearothermophilus]
Names used: the enzyme belongs to the glycoside hydrolase family 43, GH43 [Geobacillus stearothermophilus]